Reaction catalysed:
- coelenterazine h + O2 = excited coelenteramide h monoanion + CO2 + H(+)
Rhea reactions: coelenterazine h + O2 = excited coelenteramide h monoanion + CO2 + H(+) (RHEA:14765)

Swiss-Prot proteins (1 in 1 organisms):
- Renilla reniformis (Sea pansy): P27652

This is EC 1.13.12.5, Renilla-type luciferase.
Other names: luciferase; Renilla-luciferin 2-monooxygenase
Class: Oxidoreductases (EC 1.-.-.-) > Acting on single donors with incorporation of molecular oxygen (oxygenases). The oxygen incorporated need not be derived from O2 (EC 1.13.-.-) > With incorporation of one atom of oxygen (internal monooxygenases or internal mixed function oxidases) (EC 1.13.12.-)
Comments:
- This enzyme has been studied from the soft coral Renilla reniformis.
- Before the reaction occurs the substrate is sequestered by a coelenterazine-binding protein.
- Elevation in the concentration of calcium ions releases the substrate, which then interacts with the luciferase.
- Upon binding the substrate, the enzyme catalyzes an oxygenation, producing a very short-lived hydroperoxide that cyclizes into a dioxetanone structure, which collapses, releasing a CO2 molecule.
- The spontaneous breakdown of the dioxetanone releases the energy (about 50 kcal/mole) that is necessary to generate the excited state of the coelenteramide product, which is the singlet form of the monoanion.
- In vivo the product undergoes the process of nonradiative energy transfer to an accessory protein, a green fluorescent protein (GFP), which results in green bioluminescence.
- In vitro, in the absence of GFP, the product emits blue light.
